Organism: Homo sapiens
Source: DIANA-TarBase

Experimentally supported targets (7):
CMPK1, CSNK2A1, CYFIP1, EPS15L1, NR1D2, SPEG, TAX1BP1

microRNA: hsa-miR-4448
